LBHD1 (Homo sapiens): relations recorded in Comparative Toxicogenomics Database
Pathway Commons computed the links between genes from records about chemicals. Many just mean that two genes share a chemical or a treatment in the cited papers.

LBHD1 has its expression controlled by PIK3CA [PMID 20453058].
LBHD1 is affected by Selenium [PMID 19244175]; Vitamin E [PMID 19244175]; acrylamide [PMID 32763439]; benzo[a]pyrene [PMID 27901495]; bisphenol A [PMID 31601247]; chloropicrin [PMID 26352163]; cobalt dichloride [PMID 19376846]; copper(II) sulfate [PMID 19549813]; diazinon [PMID 22964155]; ethyl methanesulfonate [PMID 23649840]; iron dichloride [PMID 35984750]; methyl methanesulfonate [PMID 23649840]; ozone [PMID 35430440].